Pathway: L-proline degradation into L-glutamate
Organism: Schizosaccharomyces pombe (strain 972 / ATCC 24843) (Fission yeast)

Class: Amino-acid degradation

Sub-pathway: L-glutamate from L-proline
Step 2 of 2: Probable delta-1-pyrroline-5-carboxylate dehydrogenase, gene SPBC24C6.04, UniProt O74766, EC 1.2.1.88
  L-glutamate 5-semialdehyde + NAD(+) + H2O = L-glutamate + NADH + 2 H(+) [RHEA:30235]
